Pathway figure: Activation and inactivation pathways for hypoxia-induced factor 1 (HIF-1) in normoxia, hypoxia/anoxia, and cancer
Paper: PPARs: Interference with Warburg' Effect and Clinical Anticancer Trials. Joseph Vamecq, et al. PPAR Res. 2012;2012:304760. PMC3357561, F2

Caption: Activation and inactivation pathways for hypoxia-induced factor 1 (HIF-1) in normoxia, hypoxia/anoxia, and cancer. (a) In normoxic normal cells, molecular oxygen (O2) sensing by membrane NADPH oxidase results in formation of superoxide radical anions and subsequently in the control of the HIF-1 signaling pathway via proteolytic degradation of the HIF-1α subunit. These events prevent the recruitment of functional HIF-1 which results from heterodimerization of HIF-1α and β subunits. In anoxia/hypoxia, a severe drop in the levels of NADPH oxidase-driven superoxide radical anion prevents oxidative and proteolytic damage of the HIF-1α subunit which then becomes available to form functional HIF-1 and results in signaling activation. In cancer cells, the HIF-1 signaling pathway may be overexpressed via, for instance, mechanisms illustrated in Panel b. (b) This panel details hydroxylation and the subsequent steps of the HIF-1 inactivation pathway and its disruption in cancer cells. Mechanisms that neutralize the HIF-1 pathway in cancer cells may include alteration of gene expression for succinate dehydrogenase and fumarase (the net results of which are a rise in succinate levels which interfere with the hydroxylation steps by product inhibition) (mechanism 1) and for von Hippel-Lindau protein (mechanism 2) (preventing formation of E3-ubiquitin ligase proteic complex and hence HIF-1α inactivation). Other comments are in the text.
